CDHR2: pathway-derived functional interactions
Reactome functional interaction network. Organism: Homo sapiens.

CDHR2 is acted on by [catalysis, same complex, shared input] CTNNB1.
CDHR2 is functionally linked, without direction, to [same complex, shared input] ACTA1, ACTA2, ACTB, ACTBL2, ACTC1, ACTG1, ACTG2, CTNNA2.
CDHR2 is functionally linked, without direction, to [same complex] CTNNA1, CTNNA3, CTNNAL1.
CDHR2 is functionally linked, without direction, to [shared input] CDH1, CDH10, CDH11, CDH12, CDH13, CDH15, CDH16, CDH17, CDH18, CDH19, CDH20, CDH22, CDH23, CDH24, CDH3, CDH4, CDH5, CDH6, CDH7, CDH8, CDH9, CDHR1, CELSR1, CELSR2, CELSR3, DCHS1, FAT1, FAT2, PCDH1, PCDH10, PCDH11X, PCDH11Y, PCDH12, PCDH15, PCDH20, PCDH7, PCDH8, PCDH9, PCDHA1, PCDHA10, PCDHA11, PCDHA12, PCDHA13, PCDHA2, PCDHA3, PCDHA4, PCDHA5, PCDHA6, PCDHA7, PCDHA8, PCDHA9, PCDHAC1, PCDHAC2, PCDHB1, PCDHB10, PCDHB11, PCDHB12, PCDHB13, PCDHB14, PCDHB15, PCDHB16, PCDHB2, PCDHB3, PCDHB4, PCDHB5, PCDHB6, PCDHB7, PCDHB8, PCDHGA1, PCDHGA10, PCDHGA11, PCDHGA12, PCDHGA2, PCDHGA3, PCDHGA5, PCDHGA6, PCDHGA7, PCDHGA8, PCDHGB1, PCDHGB2, PCDHGB4, PCDHGB6, PCDHGB7, PCDHGC3, PCDHGC4, PCDHGC5.